Organism: Parasynechococcus marenigrum (strain WH8102)

Sub-pathway: isopentenyl diphosphate from 1-deoxy-D-xylulose 5-phosphate
Step 1 of 6: 1-deoxy-D-xylulose 5-phosphate reductoisomerase, gene dxr (SYNW0698), UniProt Q7U8C3, EC 1.1.1.267
  1-deoxy-D-xylulose 5-phosphate + NADPH + H(+) => 2-C-methyl-D-erythritol 4-phosphate + NADP(+) [RHEA:13717]
  Cofactors: Mg(2+), Mn(2+)
  Function: Catalyzes the NADPH-dependent rearrangement and reduction of 1-deoxy-D-xylulose-5-phosphate (DXP) to 2-C-methyl-D-erythritol 4-phosphate (MEP).
  Evidence for the pathway: by sequence model
Step 2 of 6: 2-C-methyl-D-erythritol 4-phosphate cytidylyltransferase, gene ispD (SYNW1849), UniProt Q7U559, EC 2.7.7.60
  2-C-methyl-D-erythritol 4-phosphate + CTP + H(+) = 4-CDP-2-C-methyl-D-erythritol + diphosphate [RHEA:13429]
  Evidence for the pathway: by sequence model
Step 3 of 6: 4-diphosphocytidyl-2-C-methyl-D-erythritol kinase, gene ispE (SYNW1053), UniProt Q7U7D2, EC 2.7.1.148
  4-CDP-2-C-methyl-D-erythritol + ATP = 4-CDP-2-C-methyl-D-erythritol 2-phosphate + ADP + H(+) [RHEA:18437]
  Function: Catalyzes the phosphorylation of the position 2 hydroxy group of 4-diphosphocytidyl-2C-methyl-D-erythritol.
  Evidence for the pathway: by sequence model
Step 5 of 6: 4-hydroxy-3-methylbut-2-en-1-yl diphosphate synthase (ferredoxin), gene ispG (SYNW1174), UniProt Q7U712, EC 1.17.7.1
  (2E)-4-hydroxy-3-methylbut-2-enyl diphosphate + 2 oxidized [2Fe-2S]-[ferredoxin] + H2O = 2-C-methyl-D-erythritol 2,4-cyclic diphosphate + 2 reduced [2Fe-2S]-[ferredoxin] + H(+) [RHEA:26119]
  Cofactors: [4Fe-4S] cluster
  Evidence for the pathway: by sequence model
Step 6 of 6: 4-hydroxy-3-methylbut-2-enyl diphosphate reductase, gene ispH (SYNW0252), UniProt Q7U9K4, EC 1.17.7.4
  isopentenyl diphosphate + 2 oxidized [2Fe-2S]-[ferredoxin] + H2O = (2E)-4-hydroxy-3-methylbut-2-enyl diphosphate + 2 reduced [2Fe-2S]-[ferredoxin] + 2 H(+) [RHEA:24488]
  dimethylallyl diphosphate + 2 oxidized [2Fe-2S]-[ferredoxin] + H2O = (2E)-4-hydroxy-3-methylbut-2-enyl diphosphate + 2 reduced [2Fe-2S]-[ferredoxin] + 2 H(+) [RHEA:24825]
  Cofactors: [4Fe-4S] cluster
  Function: Catalyzes the conversion of 1-hydroxy-2-methyl-2-(E)-butenyl 4-diphosphate (HMBPP) into a mixture of isopentenyl diphosphate (IPP) and dimethylallyl diphosphate (DMAPP). Acts in the terminal step of the DOXP/MEP pathway for isoprenoid precursor biosynthesis.
  Evidence for the pathway: by sequence model

Pathway: isopentenyl diphosphate biosynthesis via DXP pathway (isoprenoid biosynthesis) in Parasynechococcus marenigrum (strain WH8102).
